EC 6.1.1.3: threonine-tRNA ligase (BRENDA) (part 6 of 6)
Reaction: ATP + L-threonine + tRNAThr = AMP + diphosphate + L-threonyl-tRNAThr

Purification:
- 5SrRNA-L5 protein complex containing both ThrRS and HisRS; Rattus norvegicus [Ogata 1994]
- metal chelate affinity column chromatography; Escherichia coli, Yersinia pestis, Burkholderia thailandensis, Homo sapiens [Teng 2013]
- Ni2+ affinity column chromatography; Saccharomyces cerevisiae [Ling 2012a]
- overproduced in Escherichia coli; Thermus thermophilus [Cura 1995]
- partial; Rattus norvegicus [Holley 1961]
- partially; Haloferax volcanii [Nagaoka 2003]
- recombinant from Escherichia coli; Staphylococcus aureus [Torres-Larios 2003]
- recombinant His-tagged enzyme from Escherichia coli mutant by nickel affinity chromatography; Saccharolobus solfataricus, Methanocaldococcus jannaschii, Archaeoglobus fulgidus, Halobacterium sp. [Ruan 2005]
- recombinant His-tagged enzyme from strain IBPC6881, to homogeneity; Escherichia coli [Bovee 2003]
- recombinant His-tagged mutant H385A; Escherichia coli K-12 [Caillet 2007]
- recombinant His-tagged ThrRS by nickel affinity chromatography; Escherichia coli [Minajigi 2011]
- recombinant His-tagged wild-type and mutant D-aminoacyl-tRNA deacylase-like domains from Escherichia coli strain BL21(DE3) by nickel affinity chromatography and gel filtration; Pyrococcus abyssi [Hussain 2006]
- recombinant His-tagged wild-type and mutant enzyme from Escherichia coli mutant by nickel affinity chromatography; Escherichia coli [Ruan 2005]
- recombinant His-tagged wild-type and mutant enzymes from Escherichia coli strain BL21(DE3) by nickel affinity chromatography; Escherichia coli [Li 2014]
- recombinant non-tagged N1 and N2 domains comprising residues 1-65 and 66-225 in one fragment by ion exchange chromatography, ammonium sulfate fractionation, hydrophobic interaction chromatography, and ultrafiltration; Escherichia coli [Dock-Bregeon 2004]
- recombinant residues 1-183 from Escherichia coli strain BL21(DE3) by ion exchange chromatography, ammonium sulfate fractionation and gel filtration to homogeneity; Pyrococcus abyssi [Dwivedi 2004]
- recombinant wild-type and mutant enzymes from Escherichia coli strain Bl21(DE3); Escherichia coli, Mesomycoplasma mobile [Zhou 2016]
- using a RESOURCE S column; Arabidopsis thaliana [Berglund 2009]

Renaturation:
- recombinant mutant M129K D-aminoacyl-tRNA deacylase-like domain from inclusion bodies after expression in Escherichia coli strain BL21(DE3) in 0.1 M phosphate buffer at pH 8.0 containing 6 M guanidinium hydrochloride and 10 mM Tris-HCl, followed by nickel affinity chromatography, the denatured protein is refolded stepwise by dialysis in 0.1 M phosphate buffer, pH 8.0, containing 10 mM Tris-HCl; Pyrococcus abyssi [Hussain 2006]

Application:
- diagnostics (enzyme TARS is a regulator of the tumor microenvironment and possible target for diagnosis and/or treatment in ovarian cancer. The enzyme has a potential value as an ovarian cancer diagnostic); Homo sapiens [Wellman 2014]
- drug development (targeting threonyl-tRNA synthetase (ThrRS) of Brucella abortus is a promising approach to developing small-molecule drugs against bovine brucellosis); Brucella abortus [Li 2016]

Names used:
- the enzyme belongs to the class II aminoacyl-tRNA synthetases; Escherichia coli [Minajigi 2011, Minajigi 2010]
- ApThrRS-1; Aeropyrum pernix [Shimizu 2009]
- ApThrRS-1 (protein contains the catalytic domain of ThrRS); Aeropyrum pernix [Shimizu 2008]
- ApThrRS-2; Aeropyrum pernix [Shimizu 2009]
- ApThrRS-2 (protein contains the editing domain of ThrRS); Aeropyrum pernix [Shimizu 2008]
- BaThrRS; Brucella abortus [Li 2016]
- EcThrRS; Escherichia coli [Zhou 2016]
- ectRNAThr; Escherichia coli [Dutta 2018]
- McThrRS; Mycoplasma capricolum [Zhou 2016]
- mitochondrial threonyl-tRNA synthetase; Saccharomyces cerevisiae, Candida albicans [Su 2011]
- MJ1197; Methanocaldococcus jannaschii [Ahmad 2015]
- MmThrRS; Mesomycoplasma mobile [Zhou 2016]
- Mst1; Saccharomyces cerevisiae, Candida albicans [Su 2011, Ling 2012a, Ling 2012b, Wei 2017, Zhou 2014]
- Os02g33500 (locus name); Oryza sativa Japonica Group [Lin 2021]
- ScmtThrRS; Saccharomyces cerevisiae [Zhou 2014]
- SfThrRS-1 (protein contains the catalytic domain of ThrRS); Sulfurisphaera tokodaii [Shimizu 2008]
- SfThrRS-2 (protein contains the editing domain of ThrRS); Sulfurisphaera tokodaii [Shimizu 2008]
- Synthetase, threonyl-transfer ribonucleate; Escherichia coli, Cricetulus griseus, Oryctolagus cuniculus, Staphylococcus aureus, Haloferax volcanii, Aeropyrum pernix [Bovee 2003, Dock-Bregeon 2000, Sankaranarayanan 1999, Nathanson 2000, Torres-Larios 2003, Caillet 2003, Sankaranarayanan 2000, Torres-Larios 2002, Nagaoka 2003]
- TarS; Danio rerio, Homo sapiens [Cao 2016, Wellman 2014]
- Thr-tRNA synthetase; Methanosarcina mazei, Arabidopsis thaliana [Rigden 2004, Berglund 2009, Ye 2015]
- Threonine translase; Escherichia coli, Cricetulus griseus, Oryctolagus cuniculus, Staphylococcus aureus, Haloferax volcanii, Aeropyrum pernix [Bovee 2003, Dock-Bregeon 2000, Sankaranarayanan 1999, Nathanson 2000, Torres-Larios 2003, Caillet 2003, Sankaranarayanan 2000, Torres-Larios 2002, Nagaoka 2003]
- Threonine--tRNA ligase; Escherichia coli, Cricetulus griseus, Oryctolagus cuniculus, Staphylococcus aureus, Haloferax volcanii, Aeropyrum pernix [Bovee 2003, Dock-Bregeon 2000, Sankaranarayanan 1999, Nathanson 2000, Torres-Larios 2003, Caillet 2003, Sankaranarayanan 2000, Torres-Larios 2002, Nagaoka 2003]
- Threonine-transfer ribonucleate synthetase; Escherichia coli, Cricetulus griseus, Oryctolagus cuniculus, Staphylococcus aureus, Haloferax volcanii, Aeropyrum pernix [Bovee 2003, Dock-Bregeon 2000, Sankaranarayanan 1999, Nathanson 2000, Torres-Larios 2003, Caillet 2003, Sankaranarayanan 2000, Torres-Larios 2002, Nagaoka 2003]
- threonyl tRNA synthetase; Escherichia coli [Dutta 2018]
- Threonyl-ribonucleic synthetase; Escherichia coli, Cricetulus griseus, Oryctolagus cuniculus, Staphylococcus aureus, Haloferax volcanii, Aeropyrum pernix [Bovee 2003, Dock-Bregeon 2000, Sankaranarayanan 1999, Nathanson 2000, Torres-Larios 2003, Caillet 2003, Sankaranarayanan 2000, Torres-Larios 2002, Nagaoka 2003]
- Threonyl-transfer ribonucleate synthetase; Escherichia coli, Cricetulus griseus, Oryctolagus cuniculus, Staphylococcus aureus, Haloferax volcanii, Aeropyrum pernix [Bovee 2003, Dock-Bregeon 2000, Sankaranarayanan 1999, Nathanson 2000, Torres-Larios 2003, Caillet 2003, Sankaranarayanan 2000, Torres-Larios 2002, Nagaoka 2003]
- Threonyl-transfer ribonucleic acid synthetase; Escherichia coli, Cricetulus griseus, Oryctolagus cuniculus, Staphylococcus aureus, Haloferax volcanii, Aeropyrum pernix [Bovee 2003, Dock-Bregeon 2000, Sankaranarayanan 1999, Nathanson 2000, Torres-Larios 2003, Caillet 2003, Sankaranarayanan 2000, Torres-Larios 2002, Nagaoka 2003]
- Threonyl-transfer RNA synthetase; Escherichia coli, Cricetulus griseus, Oryctolagus cuniculus, Staphylococcus aureus, Haloferax volcanii, Aeropyrum pernix [Bovee 2003, Dock-Bregeon 2000, Sankaranarayanan 1999, Nathanson 2000, Torres-Larios 2003, Caillet 2003, Sankaranarayanan 2000, Torres-Larios 2002, Nagaoka 2003]
- Threonyl-tRNA synthetase; Escherichia coli, Cricetulus griseus, Oryctolagus cuniculus, Staphylococcus aureus, Haloferax volcanii, Aeropyrum pernix, Pyrococcus abyssi, Helicobacter pylori, Saccharolobus solfataricus, Methanocaldococcus jannaschii, Archaeoglobus fulgidus, Halobacterium sp., Escherichia coli K-12, Sulfurisphaera tokodaii, Saccharomyces cerevisiae, Yersinia pestis, Burkholderia thailandensis, Homo sapiens, Danio rerio, Brucella abortus, Mycoplasma capricolum, Mesomycoplasma mobile, Oryza sativa Indica Group [Bovee 2003, Dock-Bregeon 2000, Sankaranarayanan 1999, Nathanson 2000, Torres-Larios 2003, Caillet 2003, Sankaranarayanan 2000, Torres-Larios 2002, Nagaoka 2003, Dwivedi 2004, Ruan 2005, Dock-Bregeon 2004, Zurek 2004, Hussain 2006, Caillet 2007, Shimizu 2008, Malde 2009, Shimizu 2009, Minajigi 2011, Minajigi 2010, Ling 2010, Ahmad 2012, Ling 2012a, Teng 2013, Bushnell 2012]
- Threonyl-tRNA synthetase; further papers [Yokozawa 2001, Ling 2012b, Wei 2017, Li 2014, Cao 2016, Wellman 2014, Li 2016, Zhou 2016, Zhou 2014, Wu 2014, Zhang 2017]
- ThrRS; Escherichia coli, Cricetulus griseus, Oryctolagus cuniculus, Staphylococcus aureus, Haloferax volcanii, Aeropyrum pernix, Pyrococcus abyssi, Helicobacter pylori, Saccharolobus solfataricus, Methanocaldococcus jannaschii, Archaeoglobus fulgidus, Halobacterium sp., Methanosarcina mazei, Arabidopsis thaliana, Yersinia pestis, Burkholderia thailandensis, Homo sapiens, Brucella abortus, Mycoplasma capricolum, Mesomycoplasma mobile, Saccharomyces cerevisiae, Oryza sativa Indica Group [Bovee 2003, Dock-Bregeon 2000, Sankaranarayanan 1999, Nathanson 2000, Torres-Larios 2003, Caillet 2003, Sankaranarayanan 2000, Torres-Larios 2002, Nagaoka 2003, Dwivedi 2004, Ruan 2005, Dock-Bregeon 2004, Korencic 2004, Rigden 2004, Hussain 2006, Malde 2009, Shimizu 2009, Berglund 2009, Minajigi 2011, Minajigi 2010, Ling 2010, Teng 2013, Bushnell 2012, Nagaoka 2002, Li 2014]
- ThrRS; further papers [Ye 2015, Li 2016, Zhou 2016, Zhou 2014, Wu 2014, Zhang 2017]
- ThrRS1; Aeropyrum pernix [Ahmad 2012]
- ThrS; Escherichia coli, Brucella abortus, Mycoplasma capricolum, Mesomycoplasma mobile, Methanocaldococcus jannaschii, Pyrococcus abyssi, Pyrococcus furiosus [Li 2014, Li 2016, Zhou 2016, Wu 2014, Ahmad 2015]
- TRS; Escherichia coli, Cricetulus griseus, Oryctolagus cuniculus, Staphylococcus aureus, Haloferax volcanii, Aeropyrum pernix [Bovee 2003, Dock-Bregeon 2000, Sankaranarayanan 1999, Nathanson 2000, Torres-Larios 2003, Caillet 2003, Sankaranarayanan 2000, Torres-Larios 2002, Nagaoka 2003]

References:
[Ogata 1994] Ogata, K.; Kurahashi, A.; Nishiyama, C.; Terao, K. Presence and role of the 5SrRNA-L5 protein complex (5SRNP) in the threonyl- and histidyl-tRNA synthetase complex in rat liver cytosol (1994), Biochim. Biophys. Acta, 1218, 388-400.
[Cura 1995] Cura, V.; Kern, D.; Mitschler, A.; Moras, D. Crystallization of threonyl-tRNA synthetase from Thermus thermophilus and preliminary crystallographic data (1995), FEBS Lett., 374, 110-112.
[Holley 1961] Holley, R.W.; Brunngraber, E.F.; Saad, F.; Williams, H.H. Partial purification of the threonine- and tyrosine-activating enzymes from rat liver, and the effect of potassium ion on the activity of the tyrosine enzyme (1961), J. Biol. Chem., 236, 197-199.
[Bovee 2003] Bovee, M.L.; Pierce, M.A.; Francklyn, C.S. Induced fit and kinetic mechanism of adenylation catalyzed by Escherichia coli threonyl-tRNA synthetase (2003), Biochemistry, 42, 15102-15113.
[Dock-Bregeon 2000] Dock-Bregeon, A.; Sankaranarayanan, R.; Romby, P.; Caillet, J.; Springer, M.; Rees, B.; Francklyn, C.S.; Ehresmann, C.; Moras, D. Transfer RNA-mediated editing in threonyl-tRNA synthetase. The class II solution to the double discrimination problem (2000), Cell, 103, 877-884.
[Sankaranarayanan 1999] Sankaranarayanan, R.; Dock-Bregeon, A.C.; Romby, P.; Caillet, J.; Springer, M.; Rees, B.; Ehresmann, C.; Ehresmann, B.; Moras, D. The structure of threonyl-tRNA synthetase-tRNA(Thr) complex enlightens its repressor activity and reveals an essential zinc ion in the active site (1999), Cell, 97, 371-381.
[Nathanson 2000] Nathanson, L.; Deutscher, M.P. Active aminoacyl-tRNA synthetases are present in nuclei as a high molecular weight multienzyme complex (2000), J. Biol. Chem., 275, 31559-31562.
[Torres-Larios 2003] Torres-Larios, A.; Sankaranarayanan, R.; Rees, B.; Dock-Bregeon, A.C.; Moras, D. Conformational movements and cooperativity upon amino acid, ATP and tRNA binding in threonyl-tRNA synthetase (2003), J. Mol. Biol., 331, 201-211.
[Caillet 2003] Caillet, J.; Nogueira, T.; Masquida, B.; Winter, F.; Graffe, M.; Dock-Bregeon, A.C.; Torres-Larios, A.; Sankaranarayanan, R.; Westhof, E.; Ehresmann, B.; Ehresmann, C.; Romby, P.; Springer, M. The modular structure of Escherichia coli threonyl-tRNA synthetase as both an enzyme and a regulator of gene expression (2003), Mol. Microbiol., 47, 961-974.
[Sankaranarayanan 2000] Sankaranarayanan, R.; Dock-Bregeon, A.C.; Rees, B.; Bovee, M.; Caillet, J.; Romby, P.; Francklyn, C.S.; Moras, D. Zinc ion mediated amino acid discrimination by threonyl-tRNA synthetase (2000), Nat. Struct. Biol., 7, 461-465.
[Torres-Larios 2002] Torres-Larios, A.; Dock-Bregeon, A.C.; Romby, P.; Rees, B.; Sankaranarayanan, R.; Caillet, J.; Springer, M.; Ehresmann, C.; Ehresmann, B.; Moras, D. Structural basis of translational control by Escherichia coli threonyl tRNA synthetase (2002), Nat. Struct. Biol., 9, 343-347.
[Nagaoka 2003] Nagaoka, Y.; Ishikura, K.; Kuno, A.; Hasegawa, T. Evolution and tRNA recognition of threonyl-tRNA synthetase from an extreme thermophilic archaeon, Aeropyrum pernix K1 (2003), Viva Orig., 31, 62-70.
[Dwivedi 2004] Dwivedi, S.; Kruparani, S.P.; Sankaranarayanan, R. Cloning, expression, purification, crystallization and preliminary X-ray crystallographic investigations of a unique editing domain from archaebacteria (2004), Acta Crystallogr. Sect. D, 60, 1662-1664.
[Ruan 2005] Ruan, B.; Bovee, M.L.; Sacher, M.; Stathopoulos, C.; Poralla, K.; Francklyn, C.S.; Soll, D. A unique hydrophobic cluster near the active site contributes to differences in borrelidin inhibition among threonyl-tRNA synthetases (2005), J. Biol. Chem., 280, 571-577.
[Dock-Bregeon 2004] Dock-Bregeon, A.C.; Rees, B.; Torres-Larios, A.; Bey, G.; Caillet, J.; Moras, D. Achieving error-free translation; the mechanism of proofreading of threonyl-tRNA synthetase at atomic resolution (2004), Mol. Cell, 16, 375-386.
[Korencic 2004] Korencic, D.; Ahel, I.; Schelert, J.; Sacher, M.; Ruan, B.; Stathopoulos, C.; Blum, P.; Ibba, M.; Soll, D. A freestanding proofreading domain is required for protein synthesis quality control in archaea (2004), Proc. Natl. Acad. Sci. USA, 101, 10260-10265.
[Rigden 2004] Rigden, D.J. Archaea recruited D-Tyr-tRNATyr deacylase for editing in Thr-tRNA synthetase (2004), RNA, 10, 1845-1851.
[Zurek 2004] Zurek, J.; Bowman, A.L.; Sokalski, W.A.; Mulholland, A.J. MM and QM/MM modeling of threonyl-tRNA synthetase: model testing and simulations (2004), Struct. Chem., 15, 405-414.
[Hussain 2006] Hussain, T.; Kruparani, S.P.; Pal, B.; Dock-Bregeon, A.C.; Dwivedi, S.; Shekar, M.R.; Sureshbabu, K.; Sankaranarayanan, R. Post-transfer editing mechanism of a D-aminoacyl-tRNA deacylase-like domain in threonyl-tRNA synthetase from archaea (2006), EMBO J., 25, 4152-4162.
[Caillet 2007] Caillet, J.; Graffe, M.; Eyermann, F.; Romby, P.; Springer, M. Mutations in residues involved in zinc binding in the catalytic site of Escherichia coli threonyl-tRNA synthetase confer a dominant lethal phenotype (2007), J. Bacteriol., 189, 6839-6848.
[Shimizu 2008] Shimizu, S.; Juan, E.C.; Miyashita, Y.I.; Sato, Y.; Hoque, M.M.; Suzuki, K.; Yogiashi, M.; Tsunoda, M.; Dock-Bregeon, A.C.; Moras, D.; Sekiguchi, T.; Takenaka, A. Crystallization and preliminary crystallographic studies of putative threonyl-tRNA synthetases from Aeropyrum pernix and Sulfolobus tokodaii (2008), Acta Crystallogr. Sect. F, 64, 903-910.
[Malde 2009] Malde, A.K.; Mark, A.E. Binding and enantiomeric selectivity of threonyl-tRNA synthetase (2009), J. Am. Chem. Soc., 131, 3848-3849.
[Shimizu 2009] Shimizu, S.; Juan, E.C.; Sato, Y.; Miyashita, Y.; Hoque, M.M.; Suzuki, K.; Sagara, T.; Tsunoda, M.; Sekiguchi, T.; Dock-Bregeon, A.C.; Moras, D.; Takenaka, A. Two complementary enzymes for threonylation of tRNA in crenarchaeota: crystal structure of Aeropyrum pernix threonyl-tRNA synthetase lacking a cis-editing domain (2009), J. Mol. Biol., 394, 286-296.
[Berglund 2009] Berglund, A.K.; Spanning, E.; Biverstahl, H.; Maddalo, G.; Tellgren-Roth, C.; Maeler, L.; Glaser, E. Dual targeting to mitochondria and chloroplasts: Characterization of Thr-tRNA synthetase targeting peptide (2009), Mol. Plant, 2, 1298-1309.
[Minajigi 2011] Minajigi, A.; Deng, B.; Francklyn, C.S. Fidelity escape by the unnatural amino acid beta-hydroxynorvaline: an efficient substrate for Escherichia coli threonyl-tRNA synthetase with toxic effects on growth (2011), Biochemistry, 50, 1101-1109.
[Minajigi 2010] Minajigi, A.; Francklyn, C.S. Aminoacyl transfer rate dictates choice of editing pathway in threonyl-tRNA synthetase (2010), J. Biol. Chem., 285, 23810-23817.
[Su 2011] Su, D.; Lieberman, A.; Lang, B.F.; Simonovic, M.; Soell, D.; Ling, J. An unusual tRNAThr derived from tRNAHis reassigns in yeast mitochondria the CUN codons to threonine (2011), Nucleic Acids Res., 39, 4866-4874.
[Ling 2010] Ling, J.; Soell, D. Severe oxidative stress induces protein mistranslation through impairment of an aminoacyl-tRNA synthetase editing site (2010), Proc. Natl. Acad. Sci. USA, 107, 4028-4033.
[Ahmad 2012] Ahmad, S.; Sravankumar, A.S.; Kruparani, S.P.; Sankaranarayanan, R. Cloning, expression, purification, crystallization and preliminary X-ray crystallographic analyses of threonyl-tRNA synthetase editing domain from Aeropyrum pernix (2012), Acta Crystallogr. Sect. F, 68, 1390-1393.
[Ling 2012a] Ling, J.; Peterson, K.M.; Simonovic, I.; Soell, D.; Simonovic, M. The mechanism of pre-transfer editing in yeast mitochondrial threonyl-tRNA synthetase (2012), J. Biol. Chem., 287, 28518-28525.
[Teng 2013] Teng, M.; Hilgers, M.T.; Cunningham, M.L.; Borchardt, A.; Locke, J.B.; Abraham, S.; Haley, G.; Kwan, B.P.; Hall, C.; Hough, G.W.; Shaw, K.J.; Finn, J. Identification of bacteria-selective threonyl-tRNA synthetase substrate inhibitors by structure-based design (2013), J. Med. Chem., 56, 1748-1760.
[Bushnell 2012] Bushnell, E.A.; Huang, W.; Llano, J.; Gauld, J.W. Molecular dynamics investigation into substrate binding and identity of the catalytic base in the mechanism of threonyl-tRNA synthetase (2012), J. Phys. Chem. B, 116, 5205-5212.
[Yokozawa 2001] Yokozawa, J.; Nagaoka, Y.; Umehara, T.; Iwaki, J.; Kawarabayasi, Y.; Koyama, Y.; Sako, Y.; Wakagi, T.; Kuno, A.; Hasegawa, T. Recognition of tRNA by aminoacyl-tRNA synthetase from hyperthermophilic archaea, Aeropyrum pernix K1 (2001), Nucleic Acids Res. Suppl., 2001, 117-118.
[Nagaoka 2002] Nagaoka, Y.; Yokozawa, J.; Umehara, T.; Iwaki, J.; Okamoto, K.; Kawarabayasi, Y.; Koyama, Y.; Sako, Y.; Wakagi, T.; Kuno, A., Hasegawa, T. Molecular recognition of threonine tRNA by threonyl-tRNA synthetase from an extreme thermophilic archaeon, Aeropyrum pernix K1 (2002), Nucleic Acids Res. Suppl., 2002, 81-82.
[Ling 2012b] Ling, J.; Peterson, K.M.; Simonovic, I.; Cho, C.; Soell, D.; Simonovic, M. Yeast mitochondrial threonyl-tRNA synthetase recognizes tRNA isoacceptors by distinct mechanisms and promotes CUN codon reassignment (2012), Proc. Natl. Acad. Sci. USA, 109, 3281-3286.
[Wei 2017] Wei, W.; Gauld, J.; Monard, G. Pretransfer editing in threonyl-tRNA synthetase roles of differential solvent accessibility and intermediate stabilization (2017), ACS Catal., 7, 3102-3112 .
[Li 2014] Li, M.; Zhang, J.; Liu, C.; Fang, B.; Wang, X.; Xiang, W. Identification of borrelidin binding site on threonyl-tRNA synthetase (2014), Biochem. Biophys. Res. Commun., 451, 485-490 .
[Cao 2016] Cao, Z.; Wang, H.; Mao, X.; Luo, L. Noncanonical function of threonyl-tRNA synthetase regulates vascular development in zebrafish (2016), Biochem. Biophys. Res. Commun., 473, 67-72 .
[Wellman 2014] Wellman, T.L.; Eckenstein, M.; Wong, C.; Rincon, M.; Ashikaga, T.; Mount, S.L.; Francklyn, C.S.; Lounsbury, K.M. Threonyl-tRNA synthetase overexpression correlates with angiogenic markers and progression of human ovarian cancer (2014), BMC Cancer, 14, 620 .
[Ye 2015] Ye, W.; Spanning, E.; Glaser, E.; Maeler, L. Interaction of the dual targeting peptide of Thr-tRNA synthetase with the chloroplastic receptor Toc34 in Arabidopsis thaliana (2015), FEBS open bio, 5, 405-412 .
[Li 2016] Li, M.; Wen, F.; Zhao, S.; Wang, P.; Li, S.; Zhang, Y.; Zheng, N.; Wang, J. Exploring the molecular basis for binding of inhibitors by threonyl-tRNA synthetase from Brucella abortus A virtual screening study (2016), Int. J. Mol. Sci., 17, E1078 .
[Zhou 2016] Zhou, X.L.; Chen, Y.; Fang, Z.P.; Ruan, Z.R.; Wang, Y.; Liu, R.J.; Xue, M.Q.; Wang, E.D. Translational quality control by bacterial threonyl-tRNA synthetases (2016), J. Biol. Chem., 291, 21208-21221 .
[Dutta 2018] Dutta, S.; Nandi, N. Classical molecular dynamics simulation of seryl tRNA synthetase and threonyl tRNA synthetase bound with tRNA and aminoacyl adenylate (2018), J. Biomol. Struct. Dyn., 2018, 1-23 .
[Zhou 2014] Zhou, X.L.; Ruan, Z.R.; Wang, M.; Fang, Z.P.; Wang, Y.; Chen, Y.; Liu, R.J.; Eriani, G.; Wang, E.D. A minimalist mitochondrial threonyl-tRNA synthetase exhibits tRNA-isoacceptor specificity during proofreading (2014), Nucleic Acids Res., 42, 13873-13886 .
[Wu 2014] Wu, J.; Fan, Y.; Ling, J. Mechanism of oxidant-induced mistranslation by threonyl-tRNA synthetase (2014), Nucleic Acids Res., 42, 6523-6531 .
[Zhang 2017] Zhang, Y.Y.; Hao, Y.Y.; Wang, Y.H.; Wang, C.M.; Wang, Y.L.; Long, W.H.; Wang, D.; Liu, X.; Jiang, L.; Wan, J.M. Lethal albinic seedling, encoding a threonyl-tRNA synthetase, is involved in development of plastid protein synthesis system in rice (2017), Plant Cell Rep., 36, 1053-1064 .
[Ahmad 2015] Ahmad, S.; Muthukumar, S.; Kuncha, S.K.; Routh, S.B.; Yerabham, A.S.; Hussain, T.; Kamarthapu, V.; Kruparani, S.P.; Sankaranarayanan, R. Specificity and catalysis hardwired at the RNA-protein interface in a translational proofreading enzyme (2015), Nat. Commun., 6, 7552 .
[Lin 2021] Lin, D.; Zhou, W.; Wang, Y.; Sun, J.; Pan, X.; Dong, Y. Rice TSV2 encoding threonyl-tRNA synthetase is needed for early chloroplast development and seedling growth under cold stress (2021), G3 (Bethesda), 11, jkab196.